trypanothione
Homo sapiens, Comparative Toxicogenomics Database, MeSH C044809

Trypanothione results in decreased activity of protein:
- ARG1 (PMID 21232540)
